RMP 7
organism not stated, Comparative Toxicogenomics Database, MeSH C089876

Interactions in context:
- RMP 7 binds to and results in increased activity of BDKRB2 protein (PMID 9525816)
